# N-Acetylpuromycin + H2O <=> Puromycin + Acetate
KEGG reaction R05677

Equation
N-Acetylpuromycin + H2O <=> Puromycin + Acetate

Compounds
* H2O (C00001, H2O)
* Acetate (C00033, C2H4O2)
* Puromycin (C01610, C22H29N7O5)
* N-Acetylpuromycin (C07032, C24H31N7O6)

Substrate-product pairs
* Puromycin / N-Acetylpuromycin (RC00064)
* Acetate / N-Acetylpuromycin (RC00300)

Pathways
* Biosynthesis of various antibiotics (map00998)
* Metabolic pathways (map01100)
* Biosynthesis of secondary metabolites (map01110)

Modules
* Puromycin biosynthesis, ATP => puromycin (M00889)

Orthologs
* N-acetylpuromycin N-acetylhydrolase (napH, K12636)

Comment
* NapH, N-acetylpuromycin N-acetylhydrolase
* Ref.1. The Journal of Biological chemistry; vol.271, No.3, Jan 19,
* pp.1579-1590, 1996
